Alternate Carbon metabolism in Salmonella enterica subsp. enterica serovar Typhimurium str. LT2
Subsystem of STM_v1_0, a genome-scale metabolic model of Salmonella enterica subsp. enterica serovar Typhimurium str. LT2. It holds 3 reactions and 3 genes.

reaction | equation | compartment | EC | gene rule | PMID
D5KGK: 2-Deoxy-5-Keto-D-gluconate kinase | ATP + 2-Deoxy-5-keto-D-gluconic acid → ADP + 2-Deoxy-5-keto-D-gluconic acid 6-phosphate + H+ | cytosol | 2.7.1.92 | STM4420 | -
D5KGPA: 2-Deoxy-5-keto-D-gluconate 6-phosphate aldolase | 2-Deoxy-5-keto-D-gluconic acid 6-phosphate → Dihydroxyacetone phosphate + Malonate semialdehyde | cytosol | 4.1.2.29 | - | -
DHEDAA: 2,4-dihydroxyhept-2-ene-1,7-dioic acid aldolase | 2,4-Dihydroxyhept-2-enedioate → Pyruvate + Succinic semialdehyde | cytosol | 4.1.2.52 | hpaI [STM1106] and STM2289 | -

Genes: STM4420, hpaI, STM2289